dTDP-(2S,4R,6S)-4,6-dihydroxy-2,4-dimethyloxan-3-one (cpd24116) in ModelSEED biochemistry

formula C17H24N2O14P2, charge -2, mass 544.0; SMILES Cc1cn([C@H]2C[C@H](O)[C@@H](COP(=O)([O-])OP(=O)([O-])O[C@@H]3C[C@@](C)(O)C(=O)[C@H](C)O3)O2)c(=O)[nH]c1=O; InChIKey JOZTVKXGCLUNKC-DHBRWODKSA-L

Synonyms: dTDP-4-dehydro-3-C-methyl-2,6-dideoxy-beta-L-galactose; dTDP-4-dehydro-3-C-methyl-2,6-dideoxy-beta-L-mannose

MetaCyc CPD-13987

Formed in:
- NADP + dTDP-beta-L-mycarose <=> NADPH + H+ + dTDP-(2S,4R,6S)-4,6-dihydroxy-2,4-dimethyloxan-3-one (rxn23258, EC 1.1.1.-)
- dTDP-(2R,4R,6S)-4,6-dihydroxy-2,4-dimethyloxan-3-one <=> dTDP-(2S,4R,6S)-4,6-dihydroxy-2,4-dimethyloxan-3-one (rxn23265, EC 5.1.3.-)